Arsenic
Hydra vulgaris, Comparative Toxicogenomics Database, MeSH D001151

Interactions in context:
- AS3MT protein results in increased methylation of Arsenic (PMID 33156617)
